Ozagrel hydrochloride
KEGG compound C13144

## Properties
- Formula: C13H12N2O2. HCl
- Exact mass: 264.0666
- Mol weight: 264.7075

## Cross-references
- CAS: 78712-43-3
- PubChem: 585208
- ChEBI: 31954
- NIKKAJI: J276.263C
